# 2,6-Dichlorobenzamide
KEGG compound C10934
Also called: DCB

Properties
Formula: C7H5Cl2NO
Exact mass: 188.9748
Mol weight: 190.02

Cross-references
CAS: 2008-58-4
PubChem: 13117
ChEBI: 28435
NIKKAJI: J29.504C
